# NPC2, Niemann-Pick disease, type C2 (Homo sapiens)

Lipid-related gene in the LIPID MAPS Proteome Database (LMP006771). Gene ID 10577. UniProt P61916.

Synonyms: EDDM1; HE1
Alternate names: epididymal secretory protein E1; epididymal protein 1; tissue-specific secretory protein; human epididymis-specific protein 1; Niemann-Pick disease type C2 protein
Map Location: 14q24.3
Summary: This gene encodes a protein containing a lipid recognition domain. The encoded protein may function in regulating the transport of cholesterol through the late endosomal/lysosomal system. Mutations in this gene have been associated with Niemann-Pick disease, type C2 and frontal lobe atrophy. [provided by RefSeq, Jul 2008]
Disease: Niemann-Pick disease C2 (NPC2) [MIM
Function: Intracellular cholesterol transporter which acts in concert with NPC1 and plays an important role in the egress of cholesterol from the endosomal/lysosomal compartment. Both NPC1 and NPC2 function as the cellular 'tag team duo' (TTD) to catalyze the mobilization of cholesterol within the multivesicular environment of the late endosome (LE) to effect egress through the limiting bilayer of the LE. NPC2 binds unesterified cholesterol that has been released from LDLs in the lumen of the late endosomes/lysosomes and transfers it to the cholesterol-binding pocket of the N-terminal domain of NPC1. Cholesterol binds to NPC1 with the hydroxyl group buried in the binding pocket and is exported from the limiting membrane of late endosomes/ lysosomes to the ER and plasma membrane by an unknown mechanism. The secreted form of NCP2 regulates biliary cholesterol secretion via stimulation of ABCG5/ABCG8-mediated cholesterol transport. {ECO
Induction: Down-regulated in response to enterovirus 71 (EV71) infection.
Similarity: Belongs to the NPC2 family.
Subcellular Location: Secreted . Endoplasmic reticulum . Lysosome .
Subunit: Interacts with NUS1/NgBR, the interaction stabilizes NCP2 and regulates cholesterol trafficking. Interacts with DHDDS. Interacts with NPC1 (via the second lumenal domain) in a cholestrol-dependent manner (By similarity). Interacts with NEDD4L (via C2 domain) (By similarity). Interacts with NPC1L1. {ECO
Tissue Specificity: Epididymis.
KEGG pathways: Lysosome
GO function: cholesterol binding (IDA); enzyme binding (IPI)
GO process: cholesterol efflux (IDA); cholesterol homeostasis (IDA); cholesterol metabolic process (IEA); cholesterol transport (IDA); glycolipid transport (TAS); intracellular cholesterol transport (IDA); intracellular sterol transport (IDA); phospholipid transport (TAS); regulation of isoprenoid metabolic process (TAS); response to virus (IEP)
GO component: endoplasmic reticulum (IEA); extracellular vesicular exosome (IDA); lysosome (IDA)
Domains: Immunoglobulin E-set; MD-2-related lipid-recognition domain